# 3-hydroxy-1H-quinolin-4-one 2,4-dioxygenase (CO-forming)
KEGG reaction R05719

## Equation
3-Hydroxy-1H-quinolin-4-one + Oxygen <=> Formylanthranilate + CO

## Compounds
* Oxygen (C00007, O2)
* CO (C00237, CO)
* Formylanthranilate (C05653, C8H7NO3)
* 3-Hydroxy-1H-quinolin-4-one (C11503, C9H7NO2)

## Substrate-product pairs
* Formylanthranilate / 3-Hydroxy-1H-quinolin-4-one (RC01457)

## Enzymes
* 1.14.1.1 Transferred to (EC 1.13.11.47)

## Cross-references
* RHEA: 17952
